Pathway: agmatine biosynthesis
Organism: Tolumonas auensis (strain DSM 9187 / NBRC 110442 / TA 4)

Class: Amine and polyamine biosynthesis

Sub-pathway: agmatine from L-arginine
Step 1 of 1: Biosynthetic arginine decarboxylase, gene speA (Tola_0379), UniProt C4L9A9, EC 4.1.1.19
  L-arginine + H(+) = agmatine + CO2 [RHEA:17641]
  Cofactors: Mg(2+), pyridoxal 5'-phosphate
  Function: Catalyzes the biosynthesis of agmatine from arginine.
  Evidence for the pathway: by sequence model
